Activation, LXR leads to Up Regulation, FAS
Key event relationship 490, AOP-Wiki
Upstream event: Activation, LXR
Downstream event: Up Regulation, FAS

Part of:
- NR1I3 (CAR) suppression leading to hepatic steatosis (AOP 58)